EC 4.2.1.165: chlorophyllide a 3(1)-hydratase

Class: Lyases (EC 4.-.-.-) > Carbon-oxygen lyases (EC 4.2.-.-) > Hydro-lyases (EC 4.2.1.-)
Reaction catalysed:
- 3-devinyl-3-(1-hydroxyethyl)chlorophyllide a = chlorophyllide a + H2O
- 3-deacetyl-3-(1-hydroxyethyl)bacteriochlorophyllide a = 3-deacetyl-3-vinylbacteriochlorophyllide a + H2O
Rhea reactions: 3-devinyl-3-(1-hydroxyethyl)chlorophyllide a = chlorophyllide a + H2O (RHEA:15069); 3-deacetyl-3-(1-hydroxyethyl)bacteriochlorophyllide a = 3-deacetyl-3-vinylbacteriochlorophyllide a + H2O (RHEA:48772)
Comments:
- The enzyme, together with EC 1.3.7.15 and EC 1.1.1.396, is involved in the conversion of chlorophyllide a to bacteriochlorophyllide a.
- The enzymes can act in multiple orders, resulting in the formation of different intermediates, but the final product of the cumulative action of the three enzymes is always bacteriochlorophyllide a.
- The enzyme catalyzes the hydration of a vinyl group on ring A, converting it to a hydroxyethyl group.
Pathways recorded on its proteins:
- Porphyrin-containing compound metabolism; bacteriochlorophyll biosynthesis (light-independent) (3)

Swiss-Prot proteins (3 in 3 organisms):
- Cereibacter sphaeroides (strain ATCC 17023 / DSM 158 / JCM 6121 / CCUG 31486 / LMG 2827 / NBRC 12203 / NCIMB 8253 / ATH 2.4.1.) (Rhodobacter sphaeroides): bchF (Q53222)
- Chlorobaculum tepidum (strain ATCC 49652 / DSM 12025 / NBRC 103806 / TLS) (Chlorobium tepidum): bchF (H2VFK0)
- Rhodobacter capsulatus (strain ATCC BAA-309 / NBRC 16581 / SB1003): bchF (P26165)
